IMP biosynthesis via de novo pathway in Wolbachia pipientis subsp. Culex pipiens (strain wPip)

Class: Purine metabolism

Sub-pathway: 5-amino-1-(5-phospho-D-ribosyl)imidazole-4-carboxamide from 5-amino-1-(5-phospho-D-ribosyl)imidazole-4-carboxylate
Step 1 of 2: Phosphoribosylaminoimidazole-succinocarboxamide synthase, gene purC (WP0875), UniProt B3CM64, EC 6.3.2.6
  5-amino-1-(5-phospho-D-ribosyl)imidazole-4-carboxylate + L-aspartate + ATP = (2S)-2-[5-amino-1-(5-phospho-beta-D-ribosyl)imidazole-4-carboxamido]succinate + ADP + phosphate + 2 H(+) [RHEA:22628]
  Evidence for the pathway: by sequence model
